One subsystem of iJN746, a genome-scale metabolic model of Pseudomonas putida KT2440: 5 reactions and 4 genes.

1. Glucosamine-1-phosphate N-acetyltransferase, EC 2.3.1.4, 2.3.1.157
   Acetyl-CoA + D-Glucosamine 1-phosphate -> N-Acetyl-D-glucosamine 1-phosphate + Coenzyme A + H+  (cytosol)
   Genes: glmU [PP_5411]
   MetaNetX MNXR99841

2. UDP-N-acetylglucosamine diphosphorylase, EC 2.7.7.23
   N-Acetyl-D-glucosamine 1-phosphate + H+ + UTP -> Diphosphate + UDP-N-acetyl-D-glucosamine  (cytosol)
   Genes: glmU [PP_5411]
   MetaNetX MNXR105033

3. UDP-N-acetylglucosamine 1-carboxyvinyltransferase, EC 2.5.1.7
   Phosphoenolpyruvate + UDP-N-acetyl-D-glucosamine -> Phosphate + UDP-N-acetyl-3-O-(1-carboxyvinyl)-D-glucosamine  (cytosol)
   Genes: murA [PP_0964]
   Rhea 18681, 18682; KEGG R00660; MetaNetX MNXR105032

4. UDP-N-acetylenolpyruvoylglucosamine reductase, EC 1.3.1.98
   H+ + Nicotinamide adenine dinucleotide phosphate - reduced + UDP-N-acetyl-3-O-(1-carboxyvinyl)-D-glucosamine -> Nicotinamide adenine dinucleotide phosphate + UDP-N-acetylmuramate  (cytosol)
   Genes: murB [PP_1904]
   Rhea 12251, 12250; KEGG R03192; MetaNetX MNXR141027

5. Phosphoglucosamine mutase, EC 5.4.2.10
   D-Glucosamine 1-phosphate <-> D-Glucosamine 6-phosphate  (cytosol)
   Genes: glmM [PP_4716]
   Rhea 23427, 23425; KEGG R02060; MetaNetX MNXR102526

Genes: glmU, glmM, murA, murB

Subsystem: Aminosugar Metabolism